Metabolic function of LuxS
Quorum sensing dependent phenotypes and their molecular mechanisms in Campylobacterales . G. Gölz, et al. Eur J Microbiol Immunol (Bp). 2012 Mar;2(1):50-60. PMC3933990, F3

Metabolic function of LuxS. Methionine recycling, methylation of DNA and proteins as well asde novocysteine synthesis is affected by the ACM. The SAM-synthetase MetK converts methionine to S-adenosylmethione (SAM). The cleavage of methyl residues from SAM results in the formation of S-adenosylhomocysteine (SAH), which can be converted to homocysteine either in a one- or two-step reaction. The SAH-hydrolase metabolises SAH to adenosine and homocysteine in a one-step reaction. In the other pathway, Pfs cleaves SAH into adenine and S-ribosylhomocysteine (SRH), which in turn is cleaved into 4,5-dihydroxyl-2,3-pentanedione (DPD) and homocysteine by LuxS. Homocysteine can be converted to methionine by the methyltransferase (MetE or MetH) or to cystathione and further cysteine by the enzymes CysK and MetB.
